4-chlorobenzaldehyde
Oryctolagus cuniculus, Comparative Toxicogenomics Database, MeSH C052044

Interactions in context:
- DHRS11 protein results in increased reduction of 4-chlorobenzaldehyde (PMID 30926317)
